18 reactions in ModelSEED biochemistry, ordered through shared intermediates.

1. UDP-glucose + Quercetin <=> UDP + 2 H+ + Quercimeritrin
  UDP-glucose:flavonol 7-O-beta-D-glucosyltransferase, rxn04625; EC 2.4.1.237
2. Quercetin + UDP-GLUCOSE => UDP + 2 H+ + Quercetin 7-O-glucoside
  RXN-8264.c, rxn24728; EC 2.4.1.237
3. Quercetin + UDP-L-rhamnose => UDP + 2 H+ + quercetin 3-O-rhamnoside
  RXN-8267.c, rxn24733; EC 2.4.1.-
4. quercetin 3-O-rhamnoside + UDP-GLUCOSE <=> UDP + Quercetin 3-O-rhamnoside 7-O-glucoside
  RXN-8268.c, rxn24734; EC 2.4.1.-
5. Quercetin + UDP-GLUCOSE <=> UDP + 2 H+ + glucosyl 3-quercetin
  RXN1F-462.c, rxn26525; EC 2.4.1.91
6. glucosyl 3-quercetin + UDP-GLUCOSE <=> UDP + H+ + quercetin 3,5-O-diglucoside
  RXN-8265.c, rxn24729; EC 2.4.1.-; dG'0 -18.9 +/- 0.4 kcal/mol (eQuilibrator)
7. UDP-glucose + Quercetin <=> UDP + 2 H+ + glucosyl 3-quercetin
  flavonol 3-O-glucosyltransferase, rxn36718; EC 2.4.1.91
8. UDP-glucose + glucosyl 3-quercetin <=> UDP + H+ + quercetin 3,5-O-diglucoside
  RXN-8265.c.metaexp.CPD-12575, rxn24730; EC 2.4.1.-; dG'0 -18.3 +/- 0.5 kcal/mol (eQuilibrator)
9. UDP-glucose + Quercetin => UDP + 2 H+ + Quercetin 7-O-glucoside
  2.4.1.237-RXN.e.maizeexp.CPD-12575_CPD-520_CPD-8006, rxn37929; EC 2.4.1.237
10. UDP-glucose + quercetin 3-O-rhamnoside <=> UDP + Quercetin 3-O-rhamnoside 7-O-glucoside
  RXN-8268.c.metaexp.CPD-12575, rxn24735; EC 2.4.1.-
11. glucosyl 3-quercetin + UDP-GLUCOSE <=> UDP + quercetin 3,7-O-diglucoside
  RXN-8271.c, rxn24739; EC 2.4.1.-
12. UDP-glucose + glucosyl 3-quercetin <=> UDP + quercetin 3,7-O-diglucoside
  RXN-8271.c.metaexp.CPD-12575, rxn24740; EC 2.4.1.-
13. UDP-L-rhamnose + glucosyl 3-quercetin <=> UDP + quercetin-3-O-glucoside-7-O-rhamnoside
  RXNQT-4161.c, rxn27011; EC 2.4.1.-
14. UDP-L-rhamnose + quercetin 3-O-rhamnoside <=> UDP + quercetin-3-O-rhamnoside-7-O-rhamnoside
  RXNQT-4162.c, rxn27012; EC 2.4.1.-
15. UDP-L-rhamnose + QUOSP <=> UDP + quercetin 3-O-rhamnosyl(1->2)glucoside-7-O-rhamnoside
  unnamed reaction, rxn46062
16. UDP-glucose + glucosyl 3-quercetin <=> UDP + H+ + QUOSP
  quercetin 3-glucoside 2"-glucosyltransferase, rxn46920; dG'0 -1.4 +/- 0.6 kcal/mol (eQuilibrator)
17. UDP-glucose + glucosyl 3-quercetin <=> UDP + H+ + quercetin-3-gentiobioside
  quercetin-3-glucoside 1,6-glucosyltransferase, rxn47382; dG'0 -3.0 +/- 0.6 kcal/mol (eQuilibrator)
18. UDP-L-rhamnose + quercetin-3-gentiobioside <=> UDP + quercetin 3-O-[glucopyranosyl(1->6)glucopyranoside]-7-O-rhamnopyranoside
  unnamed reaction, rxn47746

Name of this MetaCyc pathway: quercetin glycoside biosynthesis (Arabidopsis)
Classes: Flavonol Biosynthesis; Flavonoid Biosynthesis; Phenylpropanoid Derivative Biosynthesis; Secondary Metabolite Biosynthesis
Contained in: superpathway of flavones and derivatives biosynthesis